MNXR195707: O3-acetyl-L-serine:uracil 1-(2-amino-2-carboxyethyl)transferase

Reaction: uracil + O-acetyl-L-serine = H(+) + acetate + 3-(uracil-1-yl)-L-alanine
Mass and charge balanced.
Compounds:
- uracil (MNXM1368456; chebi:17568), C4H4N2O2, charge 0, SMILES O=C1C=CNC(=O)N1
- O-acetyl-L-serine (MNXM418; chebi:58340), C5H9NO4, charge 0, SMILES CC(=O)OC[C@H]([NH3+])C(=O)[O-]
- H(+) (MNXM1; mnx:PROTON), H, charge 1, SMILES [H+]
- acetate (MNXM26; chebi:30089), C2H3O2, charge -1, SMILES CC(=O)[O-]
- 3-(uracil-1-yl)-L-alanine (MNXM3478; chebi:57543), C7H9N3O4, charge 0, SMILES [NH3+][C@@H](CN1C=CC(=O)NC1=O)C(=O)[O-]
EC numbers: 2.5.1.53 (uracilylalanine synthase)

The same reaction in each source database:
- KEGG R03131 (O3-acetyl-L-serine:uracil 1-(2-amino-2-carboxyethyl)transferase): O-Acetyl-L-serine + Uracil <=> 3-(Uracil-1-yl)-L-alanine + Acetate
- MetaCyc RXN-7541: uracil + O-acetyl-L-serine => H+ + L-willardiine + acetate
- Rhea 11496: O-acetyl-L-serine + uracil = 3-(uracil-1-yl)-L-alanine + acetate + H(+)
